(R)-pantothenate biosynthesis in Nitrosococcus oceani (strain ATCC 19707 / BCRC 17464 / JCM 30415 / NCIMB 11848 / C-107)

Class: Cofactor biosynthesis

Sub-pathway: (R)-pantoate from 3-methyl-2-oxobutanoate
Step 1 of 2: 3-methyl-2-oxobutanoate hydroxymethyltransferase, gene panB (Noc_0885), UniProt Q3JCP9, EC 2.1.2.11
  (6R)-5,10-methylene-5,6,7,8-tetrahydrofolate + 3-methyl-2-oxobutanoate + H2O = 2-dehydropantoate + (6S)-5,6,7,8-tetrahydrofolate [RHEA:11824]
  Cofactors: Mg(2+)
  Location: Cytoplasm
  Evidence for the pathway: by sequence model

Sub-pathway: beta-alanine from L-aspartate
Step 1 of 1: Aspartate 1-decarboxylase, gene panD (Noc_0887), UniProt Q3JCP7, EC 4.1.1.11
  L-aspartate + H(+) = beta-alanine + CO2 [RHEA:19497]
  Cofactors: pyruvate
  Location: Cytoplasm
  Function: Catalyzes the pyruvoyl-dependent decarboxylation of aspartate to produce beta-alanine.
  Evidence for the pathway: by sequence model

Sub-pathway: (R)-pantothenate from (R)-pantoate and beta-alanine
Step 1 of 1: Pantothenate synthetase, gene panC (Noc_0886), UniProt Q3JCP8, EC 6.3.2.1
  (R)-pantoate + beta-alanine + ATP = (R)-pantothenate + AMP + diphosphate + H(+) [RHEA:10912]
  Location: Cytoplasm
  Function: Catalyzes the condensation of pantoate with beta-alanine in an ATP-dependent reaction via a pantoyl-adenylate intermediate.
  Evidence for the pathway: by sequence model
